MNXR176514: glutathioselenol hydrolase

Reaction: hydrogenselenide + glutathione = glutathioselenol
Not balanced or not checked.

The same reaction in each source database:
- ModelSEED rxn23216 (glutathioselenol hydrolase; RXN-12868.c): Glutathioselenol = GSH + Elemental-selenium
